Organism: Pyrococcus furiosus (strain ATCC 43587 / DSM 3638 / JCM 8422 / Vc1)

Sub-pathway: 5-amino-1-(5-phospho-D-ribosyl)imidazole-4-carboxamide from 5-amino-1-(5-phospho-D-ribosyl)imidazole-4-carboxylate
Step 1 of 2: Phosphoribosylaminoimidazole-succinocarboxamide synthase, gene purC (PF0153), UniProt Q8U4D5, EC 6.3.2.6
  5-amino-1-(5-phospho-D-ribosyl)imidazole-4-carboxylate + L-aspartate + ATP = (2S)-2-[5-amino-1-(5-phospho-beta-D-ribosyl)imidazole-4-carboxamido]succinate + ADP + phosphate + 2 H(+) [RHEA:22628]
  Evidence for the pathway: by sequence model

Sub-pathway: 5-formamido-1-(5-phospho-D-ribosyl)imidazole-4-carboxamide from 5-amino-1-(5-phospho-D-ribosyl)imidazole-4-carboxamide (formate route)
Step 1 of 1: 5-formaminoimidazole-4-carboxamide-1-(beta)-D-ribofuranosyl 5'-monophosphate synthetase, gene purP (PF1517), UniProt Q8U0R7, EC 6.3.4.23
  5-amino-1-(5-phospho-beta-D-ribosyl)imidazole-4-carboxamide + formate + ATP = 5-formamido-1-(5-phospho-D-ribosyl)imidazole-4-carboxamide + ADP + phosphate [RHEA:24836]
  Cofactors: Mg(2+), Mn(2+)
  Function: Catalyzes the ATP- and formate-dependent formylation of 5-aminoimidazole-4-carboxamide-1-beta-d-ribofuranosyl 5'-monophosphate (AICAR) to 5-formaminoimidazole-4-carboxamide-1-beta-d-ribofuranosyl 5'-monophosphate (FAICAR) in the absence of folates.
  Evidence for the pathway: by sequence model

Sub-pathway: N(1)-(5-phospho-D-ribosyl)glycinamide from 5-phospho-alpha-D-ribose 1-diphosphate
Step 2 of 2: Phosphoribosylamine--glycine ligase, gene purD (PF0422), UniProt Q8U3N5, EC 6.3.4.13
  5-phospho-beta-D-ribosylamine + glycine + ATP = N(1)-(5-phospho-beta-D-ribosyl)glycinamide + ADP + phosphate + H(+) [RHEA:17453]
  Cofactors: Mg(2+), Mn(2+)
  Evidence for the pathway: by sequence model

Sub-pathway: N(2)-formyl-N(1)-(5-phospho-D-ribosyl)glycinamide from N(1)-(5-phospho-D-ribosyl)glycinamide (formate route)
Step 1 of 1: Formate-dependent phosphoribosylglycinamide formyltransferase, gene purT (PF0430), UniProt Q8U3M7, EC 6.3.1.21
  N(1)-(5-phospho-beta-D-ribosyl)glycinamide + formate + ATP => N(2)-formyl-N(1)-(5-phospho-beta-D-ribosyl)glycinamide + ADP + phosphate + H(+) [RHEA:24829]
  Evidence for the pathway: by sequence model

Sub-pathway: 5-amino-1-(5-phospho-D-ribosyl)imidazole from N(2)-formyl-N(1)-(5-phospho-D-ribosyl)glycinamide
Step 1 of 2: Phosphoribosylformylglycinamidine synthase subunit PurL, gene purL (PF0199), UniProt Q8U491, EC 6.3.5.3
  N(2)-formyl-N(1)-(5-phospho-beta-D-ribosyl)glycinamide + L-glutamine + ATP + H2O = 2-formamido-N(1)-(5-O-phospho-beta-D-ribosyl)acetamidine + L-glutamate + ADP + phosphate + H(+) [RHEA:17129]
  Location: Cytoplasm
  Evidence for the pathway: by sequence model
Step 1 of 2: Phosphoribosylformylglycinamidine synthase subunit PurQ, gene purQ (PF0198), UniProt Q8U492, EC 6.3.5.3, 3.5.1.2
  N(2)-formyl-N(1)-(5-phospho-beta-D-ribosyl)glycinamide + L-glutamine + ATP + H2O = 2-formamido-N(1)-(5-O-phospho-beta-D-ribosyl)acetamidine + L-glutamate + ADP + phosphate + H(+) [RHEA:17129]
  L-glutamine + H2O = L-glutamate + NH4(+) [RHEA:15889]
  Location: Cytoplasm
  Evidence for the pathway: by sequence model
Step 2 of 2: Phosphoribosylformylglycinamidine cyclo-ligase, gene purM (PF0431), UniProt Q8U3M6, EC 6.3.3.1
  2-formamido-N(1)-(5-O-phospho-beta-D-ribosyl)acetamidine + ATP = 5-amino-1-(5-phospho-beta-D-ribosyl)imidazole + ADP + phosphate + H(+) [RHEA:23032]
  Location: Cytoplasm
  Evidence for the pathway: by sequence model

Pathway: IMP biosynthesis via de novo pathway (purine metabolism) in Pyrococcus furiosus (strain ATCC 43587 / DSM 3638 / JCM 8422 / Vc1).
